3-Oxo-5,6-dehydrosuberyl-CoA (cpd21184) in ModelSEED biochemistry

formula C29H39N7O20P3S, charge -5, mass 935.0; SMILES CC(C)(COP(=O)([O-])OP(=O)([O-])OC[C@H]1O[C@@H](n2cnc3c(N)ncnc32)[C@H](O)[C@@H]1OP(=O)([O-])[O-])[C@@H](O)C(=O)NCCC(=O)NCCSC(=O)CC(=O)C/C=C\CC(=O)[O-]; InChIKey IFFFDKYRRUVOFP-KIOIQADTSA-I

Synonyms: (5Z)-7-carboxy-3-oxohept-5-enoyl-CoA; 3-oxo-5,6-didehydrosuberyl-CoA

KEGG C19945; MetaCyc CPD0-2364

Formed in:
- H2O + NADP + 3-Oxo-5,6-dehydrosuberyl-CoA semialdehyde => NADPH + 2 H+ + 3-Oxo-5,6-dehydrosuberyl-CoA (rxn16661, EC 1.17.1.7, 1.2.1.91)
- 2 H2O + NADP + 2-Oxepin-2(3H)-ylideneacetyl-CoA <=> NADPH + 2 H+ + 3-Oxo-5,6-dehydrosuberyl-CoA (rxn26414, EC 1.17.1.-)
- Acetyl-CoA + trans-2,3-dehydroadipyl-coA <=> CoA + 3-Oxo-5,6-dehydrosuberyl-CoA (rxn42291, EC 2.3.1.223)
Consumed in:
- CoA + 3-Oxo-5,6-dehydrosuberyl-CoA <=> Acetyl-CoA + 5-Carboxy-2-pentenoyl-CoA (rxn16680, EC 2.3.1.16)